Slc22a16, solute carrier family 22 (organic cation transporter), member 16 (Mus musculus)
============================================================

Lipid-related gene in the LIPID MAPS Proteome Database (LMP006550). Gene ID 70840. UniProt Q497L8.

Synonyms: 4921504E14Rik; CT2; FLIPT2; OCT6; OKB1
Map Location: 10 B1 10
GO function: amine transmembrane transporter activity (IEA); carnitine transmembrane transporter activity (IEA)
GO process: acid secretion (IEA); single fertilization (IEA); sperm motility (IEA)
GO component: integral component of membrane (IEA)
Domains: General substrate transporter